Reaction: CoA + 4-hydroxyphenylacetate = 4 Hydroxyphenylacetyl CoA + H2O
Not balanced or not checked.

The same reaction in each source database:
- BiGG: Coenzyme A + 4-Hydroxyphenylacetate = H2O H2O + 4 Hydroxyphenylacetyl CoA C29H42N7O18P3S
- BiGG: Coenzyme A + 4 Hydroxyphenylacetic acid C8H8O3 = H2O H2O + 4 Hydroxyphenylacetyl CoA C29H42N7O18P3S

Names: Phenylacetyl CoA thioesterase; acyl-CoA hydrolase
EC numbers: 3.1.2; 3.1.2.20 (acyl-CoA hydrolase)
Source identifiers: BiGG 4PHACTE, BiGG 4PHACTE_1
MetaNetX MNXR152701
